Organism: Mus musculus
Source: CORUM 5.0

Subunits:
1. Csf2rb
2. Epor

Complex: Epor-Csf2rb complex